MNXR171843: glutathione-dependent peroxiredoxin

Reaction: glutathione disulfide + an alcohol + H2O = a hydroperoxide + 2 glutathione
Not balanced or not checked.
Compounds:
- glutathione disulfide (MNXM1371191; chebi:58297), C20H30N6O12S2, charge -2, SMILES [NH3+][C@@H](CCC(=O)N[C@@H](CSSC[C@H](NC(=O)CC[C@H]([NH3+])C(=O)[O-])C(=O)NCC(=O)[O-])C(=O)NCC(=O)[O-])C(=O)[O-]
- an alcohol (named as in the source reaction)
- H2O (WATER; mnx:WATER), H2O, charge 0, SMILES [H]O[H]
- a hydroperoxide (MNXM3335; chebi:35924), H4O2*, charge 0, SMILES [H]OO[*]([H])([H])[H]
- glutathione (MNXM490899; chebi:57925), C10H16N3O6S, charge -1, SMILES [NH3+][C@@H](CCC(=O)N[C@@H](CS)C(=O)NCC(=O)[O-])C(=O)[O-]
EC numbers: 1.11.1.27 (glutathione-dependent peroxiredoxin)

The same reaction in each source database:
- Rhea 62632: a hydroperoxide + 2 glutathione = an alcohol + glutathione disulfide + H2O
